Organism: Homo sapiens
Source: UniProt family, family

Members (3):
1. DDHD1, DDHD2, SEC23IP

Category: PA-PLA1